Deregulation of Rab and Rab effector genes in bladder cancer
Homo sapiens pathway, WikiPathways WP2291
Classified as: cancer pathway; urinary bladder cancer pathway; urinary bladder cancer

Example of the Rab27 cluster. The Rab27 cluster is comprised of the two RAB27 isoforms (RAB27A and RAB27B), the GEF MADD, the GAP TBC1D10A and 12 effector proteins

How the pathway is wired (the order is not curated; it follows the arrows of the diagram):
1. TBC1D10A inhibits RAB27A
2. RAB27A leads to MLPH
3. RAB27A leads to EXPH5
4. RAB27A leads to MYRIP
5. RAB27A leads to SYTL2
6. RAB27A leads to RPH3A
7. RAB27A leads to SYTL3
8. RAB27A leads to SYTL4
9. RAB27A leads to RPH3AL
10. RAB27A leads to SYTL5
11. RAB27A leads to SYTL1
12. RAB27A leads to UNC13D
13. MADD leads to RAB27B
14. MADD leads to RAB27A
15. RAB27B leads to MLPH
16. RAB27B leads to MYRIP
17. RAB27B leads to RPH3A
18. RAB27B leads to RPH3AL
19. RAB27B leads to SYTL1
20. RAB27B leads to UNC13D
21. RAB27B leads to GCC2

Members (16): MADD, MLPH, MYRIP, RPH3A, RPH3AL, SYTL1, UNC13D, SYTL2, EXPH5, SYTL3, SYTL4, SYTL5, TBC1D10A, RAB27A, RAB27B, GCC2

References:
- Ho JR et al. (2012) Deregulation of Rab and Rab effector genes in bladder cancer. PLoS One. PMID 22724020